Pancreatic cancer tissues
Organism: Homo sapiens
Source: UniProt tissue, tissue

Members (3):
1. IGF2BP3, OLFM4, ZG16B